# (Glc)4 (GlcNAc)1 (Lgro-manHep)3
KEGG glycan G05881

[Properties]
* Mass: 1446.3
* Composition: (Glc)4 (GlcNAc)1 (Lgro-manHep)3

[Cross-references]
* CCSD
* GlyTouCan: G67666OT
* JCGGDB: JCGG-STR011999
